EC 1.14.13.251: glycine betaine monooxygenase

Class: Oxidoreductases (EC 1.-.-.-) > Acting on paired donors, with incorporation or reduction of molecular oxygen. The oxygen incorporated need not be derived from O2 (EC 1.14.-.-) > With NADH or NADPH as one donor, and incorporation of one atom of oxygen (EC 1.14.13.-)
Reaction catalysed:
- glycine betaine + NADH + O2 + H(+) = N,N-dimethylglycine + formaldehyde + NAD(+) + H2O
Rhea reactions: glycine betaine + NADH + O2 + H(+) = N,N-dimethylglycine + formaldehyde + NAD(+) + H2O (RHEA:45700)
Comments:
- The enzyme, characterized from the bacteria Pseudomonas aeruginosa and Chromohalobacter salexigens, is involved in a degradation pathway of glycine betaine.
- It is composed of two subunits - a ferredoxin reductase component that contains FAD, and a terminal oxygenase component that contains a [2Fe-2S] Rieske-type iron-sulfur cluster and a nonheme iron center.
Cofactors recorded on its proteins: [2Fe-2S] cluster (6), Fe cation (3), FAD (3)

Swiss-Prot proteins (6 in 3 organisms):
- Chromohalobacter israelensis (strain ATCC BAA-138 / DSM 3043 / CIP 106854 / NCIMB 13768 / 1H11) (Chromohalobacter salexigens): bmoA (Q1QYU7), bmoB (Q1QYU6)
- Pseudomonas aeruginosa (strain ATCC 15692 / DSM 22644 / CIP 104116 / JCM 14847 / LMG 12228 / 1C / PRS 101 / PAO1): gbcA (Q9HTF4), gbcB (Q9HTF3)
- Pseudomonas aeruginosa (strain UCBPP-PA14): gbcA (A0A0H2ZIF3), gbcB (A0A0H2ZJB2)
